ZBTB32 (Homo sapiens): relations recorded in Comparative Toxicogenomics Database

ZBTB32 is affected by 8-Br-cAMP [PMID 22079614]; S-(1,2-dichlorovinyl)-L-cysteine [PMID 35811015]; Zinc deficiency [PMID 22171008]; aflatoxin B1 [PMID 30157460]; arsenite(3-) [PMID 22959463]; benzo[a]pyrene [PMID 27901495, 30157460]; benzo[e]pyrene [PMID 30157460]; bisphenol A [PMID 25181051, 31715268]; cisplatin [PMID 27392435]; ethyl methanesulfonate [PMID 23649840]; fonofos [PMID 22847954]; lipopolysaccharide [PMID 35811015]; methapyrilene [PMID 30157460]; methyl methanesulfonate [PMID 23649840]; parathion [PMID 22847954]; terbufos [PMID 22847954]; toluene [PMID 26717081].